Heterologous biosynthesis of unnatural flavonoids in E
When plants produce not enough or at all: metabolic engineering of flavonoids in microbial hosts. Emmanouil A. Trantas, et al. Front Plant Sci. 2015;6:7. PMC4310283, F4

Heterologous biosynthesis of unnatural flavonoids in E. coli host. Various unnatural hydroxyncinnamic acids and their analogs are utilized for the generation of various unnatural flavanones, flavones, dihydroflavonols, and flavonols. Data were collected from various publications shown by bracketed numbers (1, Simkhada et al., ; 2, Yoon et al., ; 3, Joe et al., ; 4, Kim et al., ; 5, Chemler et al., ; 6, Katsuyama et al., ). Arrows indicate the course of the biosynthetic pathway. Implicated enzymes: 4CL, hydroxycinnamic acid:CoA ligase; CHS, chalcone synthase; CHI, chalcone isomerase; FNS I, flavone synthase I; MT, methyltransferase; GT, glucoside transferase.
